iECIAI39_1322: Cell Envelope Biosynthesis
Organism: Escherichia coli IAI39
132 reactions and 50 genes.

1. 3-oxoacyl-[acyl-carrier-protein] reductase (n-C4:0) (3OAR40), EC 1.1.1.100
   Acetoacetyl-ACP + H+ + Nicotinamide adenine dinucleotide phosphate - reduced <=> (3R)-3-Hydroxyacyl-[acyl-carrier protein] + Nicotinamide adenine dinucleotide phosphate  (cytosol)
   Genes: fabG
   MetaNetX MNXR94950

2. 3-hydroxyacyl-[acyl-carrier-protein] dehydratase (n-C4:0) (3HAD40), EC 4.2.1.58
   (3R)-3-Hydroxyacyl-[acyl-carrier protein] => But-2-enoyl-[acyl-carrier protein] + H2O  (cytosol)
   Genes: fabA or fabZ
   MetaNetX MNXR94885

3. Enoyl-[acyl-carrier-protein] reductase (NADH) (n-C4:0) (EAR40x), EC 2.3.1.-
   But-2-enoyl-[acyl-carrier protein] + H+ + Nicotinamide adenine dinucleotide - reduced => Butyryl-ACP (n-C4:0ACP) + Nicotinamide adenine dinucleotide  (cytosol)
   Genes: fabI
   MetaNetX MNXR97863

4. 3-oxoacyl-[acyl-carrier-protein] synthase (n-C6:0) (3OAS60), EC 2.3.1.86
   Butyryl-ACP (n-C4:0ACP) + H+ + Malonyl-[acyl-carrier protein] => 3-Oxohexanoyl-[acyl-carrier protein] + Acyl carrier protein + CO2  (cytosol)
   Genes: fabF or fabB
   MetaNetX MNXR94963

5. 3-oxoacyl-[acyl-carrier-protein] reductase (n-C6:0) (3OAR60), EC 2.3.1.86, 2.3.1.-, 2.3.1.85, 1.1.1.100
   3-Oxohexanoyl-[acyl-carrier protein] + H+ + Nicotinamide adenine dinucleotide phosphate - reduced <=> (R)-3-Hydroxyhexanoyl-[acyl-carrier protein] + Nicotinamide adenine dinucleotide phosphate  (cytosol)
   Genes: fabG
   KEGG R04953; MetaNetX MNXR94952

6. 3-hydroxyacyl-[acyl-carrier-protein] dehydratase (n-C6:0) (3HAD60), EC 2.3.1.85, 4.2.1.58, 2.3.1.86, 4.2.1.59, 2.3.1.-
   (R)-3-Hydroxyhexanoyl-[acyl-carrier protein] => H2O + Trans-Hex-2-enoyl-[acyl-carrier protein]  (cytosol)
   Genes: fabA or fabZ
   KEGG R04954; MetaNetX MNXR94887

7. Enoyl-[acyl-carrier-protein] reductase (NADH) (n-C6:0) (EAR60x), EC 2.3.1.-
   H+ + Nicotinamide adenine dinucleotide - reduced + Trans-Hex-2-enoyl-[acyl-carrier protein] => Hexanoyl-ACP (n-C6:0ACP) + Nicotinamide adenine dinucleotide  (cytosol)
   Genes: fabI
   MetaNetX MNXR97865

8. 3-oxoacyl-[acyl-carrier-protein] synthase (n-C8:0) (3OAS80), EC 2.3.1.86
   H+ + Hexanoyl-ACP (n-C6:0ACP) + Malonyl-[acyl-carrier protein] => 3-Oxooctanoyl-[acyl-carrier protein] + Acyl carrier protein + CO2  (cytosol)
   Genes: fabB or fabF
   MetaNetX MNXR94964

9. 3-oxoacyl-[acyl-carrier-protein] reductase (n-C8:0) (3OAR80), EC 2.3.1.86, 2.3.1.-, 2.3.1.85, 1.1.1.100
   3-Oxooctanoyl-[acyl-carrier protein] + H+ + Nicotinamide adenine dinucleotide phosphate - reduced <=> (R)-3-Hydroxyoctanoyl-[acyl-carrier protein] + Nicotinamide adenine dinucleotide phosphate  (cytosol)
   Genes: fabG
   KEGG R04536; MetaNetX MNXR94953

10. 3-hydroxyacyl-[acyl-carrier-protein] dehydratase (n-C8:0) (3HAD80), EC 2.3.1.85, 4.2.1.58, 2.3.1.86, 4.2.1.61, 4.2.1.59, 2.3.1.-
   (R)-3-Hydroxyoctanoyl-[acyl-carrier protein] => H2O + Trans-Oct-2-enoyl-[acyl-carrier protein]  (cytosol)
   Genes: fabA or fabZ
   KEGG R04537; MetaNetX MNXR94888

11. Enoyl-[acyl-carrier-protein] reductase (NADH) (n-C8:0) (EAR80x), EC 2.3.1.-
   H+ + Nicotinamide adenine dinucleotide - reduced + Trans-Oct-2-enoyl-[acyl-carrier protein] => Nicotinamide adenine dinucleotide + Octanoyl-ACP (n-C8:0ACP)  (cytosol)
   Genes: fabI
   MetaNetX MNXR97867

12. 3-oxoacyl-[acyl-carrier-protein] synthase (n-C10:0) (3OAS100), EC 2.3.1.86
   H+ + Malonyl-[acyl-carrier protein] + Octanoyl-ACP (n-C8:0ACP) => 3-Oxodecanoyl-[acyl-carrier protein] + Acyl carrier protein + CO2  (cytosol)
   Genes: fabB or fabF
   MetaNetX MNXR94954

13. 3-oxoacyl-[acyl-carrier-protein] reductase (n-C10:0) (3OAR100), EC 2.3.1.86, 2.3.1.-, 2.3.1.85, 1.1.1.100
   3-Oxodecanoyl-[acyl-carrier protein] + H+ + Nicotinamide adenine dinucleotide phosphate - reduced <=> (R)-3-Hydroxydecanoyl-[acyl-carrier protein] + Nicotinamide adenine dinucleotide phosphate  (cytosol)
   Genes: fabG
   KEGG R04534; MetaNetX MNXR94941

14. 3-hydroxyacyl-[acyl-carrier-protein] dehydratase (n-C10:0) (3HAD100), EC 2.3.1.85, 4.2.1.58, 4.2.1.60, 2.3.1.86, 4.2.1.61, 4.2.1.59, 2.3.1.-
   (R)-3-Hydroxydecanoyl-[acyl-carrier protein] => H2O + Trans-Dec-2-enoyl-[acyl-carrier protein]  (cytosol)
   Genes: fabA or fabZ
   KEGG R04535; MetaNetX MNXR94876

15. Enoyl-[acyl-carrier-protein] reductase (NADH) (n-C10:0) (EAR100x), EC 2.3.1.-
   H+ + Nicotinamide adenine dinucleotide - reduced + Trans-Dec-2-enoyl-[acyl-carrier protein] => Decanoyl-ACP (n-C10:0ACP) + Nicotinamide adenine dinucleotide  (cytosol)
   Genes: fabI
   MetaNetX MNXR97845

16. 3-oxoacyl-[acyl-carrier-protein] synthase (n-C12:0) (3OAS120), EC 2.3.1.86
   Decanoyl-ACP (n-C10:0ACP) + H+ + Malonyl-[acyl-carrier protein] => 3-Oxododecanoyl-[acyl-carrier protein] + Acyl carrier protein + CO2  (cytosol)
   Genes: fabF or fabB
   MetaNetX MNXR94955

17. 3-oxoacyl-[acyl-carrier-protein] reductase (n-C12:0) (3OAR120), EC 2.3.1.86, 2.3.1.-, 2.3.1.85, 1.1.1.100
   3-Oxododecanoyl-[acyl-carrier protein] + H+ + Nicotinamide adenine dinucleotide phosphate - reduced <=> (R)-3-Hydroxydodecanoyl-[acyl-carrier protein] + Nicotinamide adenine dinucleotide phosphate  (cytosol)
   Genes: fabG
   KEGG R04964; MetaNetX MNXR94942

18. 3-hydroxyacyl-[acyl-carrier-protein] dehydratase (n-C12:0) (3HAD120), EC 2.3.1.85, 4.2.1.58, 4.2.1.60, 2.3.1.86, 4.2.1.61, 4.2.1.59, 2.3.1.-
   (R)-3-Hydroxydodecanoyl-[acyl-carrier protein] => H2O + Trans-Dodec-2-enoyl-[acyl-carrier protein]  (cytosol)
   Genes: fabZ or fabA
   KEGG R04965; MetaNetX MNXR94877

19. Enoyl-[acyl-carrier-protein] reductase (NADH) (n-C12:0) (EAR120x), EC 2.3.1.-
   H+ + Nicotinamide adenine dinucleotide - reduced + Trans-Dodec-2-enoyl-[acyl-carrier protein] => Dodecanoyl-ACP (n-C12:0ACP) + Nicotinamide adenine dinucleotide  (cytosol)
   Genes: fabI
   MetaNetX MNXR97847

20. 3-oxoacyl-[acyl-carrier-protein] synthase (n-C14:0) (3OAS140), EC 2.3.1.86
   Dodecanoyl-ACP (n-C12:0ACP) + H+ + Malonyl-[acyl-carrier protein] => 3-Oxotetradecanoyl-[acyl-carrier protein] + Acyl carrier protein + CO2  (cytosol)
   Genes: fabB or fabF
   MetaNetX MNXR94957

21. 3-oxoacyl-[acyl-carrier-protein] reductase (n-C14:0) (3OAR140), EC 2.3.1.86, 2.3.1.-, 2.3.1.85, 1.1.1.100
   3-Oxotetradecanoyl-[acyl-carrier protein] + H+ + Nicotinamide adenine dinucleotide phosphate - reduced <=> (R)-3-Hydroxytetradecanoyl-[acyl-carrier protein] + Nicotinamide adenine dinucleotide phosphate  (cytosol)
   Genes: fabG
   KEGG R04566; MetaNetX MNXR94944

22. 3-hydroxyacyl-[acyl-carrier-protein] dehydratase (n-C14:0) (3HAD140), EC 2.3.1.85, 2.3.1.86, 4.2.1.61, 4.2.1.59, 2.3.1.-
   (R)-3-Hydroxytetradecanoyl-[acyl-carrier protein] => H2O + Trans-Tetradec-2-enoyl-[acyl-carrier protein]  (cytosol)
   Genes: fabA or fabZ
   KEGG R04568; MetaNetX MNXR94879

23. Enoyl-[acyl-carrier-protein] reductase (NADH) (n-C14:0) (EAR140x), EC 2.3.1.-
   H+ + Nicotinamide adenine dinucleotide - reduced + Trans-Tetradec-2-enoyl-[acyl-carrier protein] => Myristoyl-ACP (n-C14:0ACP) + Nicotinamide adenine dinucleotide  (cytosol)
   Genes: fabI
   MetaNetX MNXR97851

24. 3-oxoacyl-[acyl-carrier-protein] synthase (n-C16:0) (3OAS160), EC 2.3.1.86
   H+ + Malonyl-[acyl-carrier protein] + Myristoyl-ACP (n-C14:0ACP) => 3-Oxohexadecanoyl-[acyl-carrier protein] + Acyl carrier protein + CO2  (cytosol)
   Genes: fabB or fabF
   MetaNetX MNXR94959

25. 3-oxoacyl-[acyl-carrier-protein] reductase (n-C16:0) (3OAR160), EC 2.3.1.86, 2.3.1.-, 2.3.1.85, 1.1.1.100
   3-Oxohexadecanoyl-[acyl-carrier protein] + H+ + Nicotinamide adenine dinucleotide phosphate - reduced <=> R-3-hydroxypalmitoyl-[acyl-carrier protein] + Nicotinamide adenine dinucleotide phosphate  (cytosol)
   Genes: fabG
   KEGG R04543; MetaNetX MNXR94946

26. 3-hydroxyacyl-[acyl-carrier-protein] dehydratase (n-C16:0) (3HAD160), EC 2.3.1.85, 2.3.1.86, 4.2.1.61, 4.2.1.59, 2.3.1.-
   R-3-hydroxypalmitoyl-[acyl-carrier protein] => H2O + Trans-Hexadec-2-enoyl-[acyl-carrier protein]  (cytosol)
   Genes: fabA or fabZ
   KEGG R04544; MetaNetX MNXR94881

27. Enoyl-[acyl-carrier-protein] reductase (NADH) (n-C16:0) (EAR160x), EC 1.3.1.9
   H+ + Nicotinamide adenine dinucleotide - reduced + Trans-Hexadec-2-enoyl-[acyl-carrier protein] => Nicotinamide adenine dinucleotide + Palmitoyl-ACP (n-C16:0ACP)  (cytosol)
   Genes: fabI
   MetaNetX MNXR97855

28. 3-oxoacyl-[acyl-carrier-protein] synthase (n-C18:0) (3OAS180), EC 2.3.1.41
   H+ + Malonyl-[acyl-carrier protein] + Palmitoyl-ACP (n-C16:0ACP) => 3-Oxooctadecanoyl-[acyl-carrier protein] + Acyl carrier protein + CO2  (cytosol)
   Genes: fabF or fabB
   MetaNetX MNXR94961

29. 3-oxoacyl-[acyl-carrier-protein] reductase (n-C18:0) (3OAR180), EC 1.1.1.100
   3-Oxooctadecanoyl-[acyl-carrier protein] + H+ + Nicotinamide adenine dinucleotide phosphate - reduced <=> (R)-3-Hydroxyoctadecanoyl-[acyl-carrier protein] + Nicotinamide adenine dinucleotide phosphate  (cytosol)
   Genes: fabG
   MetaNetX MNXR94948

30. 3-hydroxyacyl-[acyl-carrier-protein] dehydratase (n-C18:0) (3HAD180), EC 4.2.1.61, 4.2.1.-, 2.3.1.-
   (R)-3-Hydroxyoctadecanoyl-[acyl-carrier protein] => H2O + Trans-octadec-2-enoyl-[acyl-carrier protein]  (cytosol)
   Genes: fabA or fabZ
   KEGG R07764; MetaNetX MNXR94883

31. Enoyl-[acyl-carrier-protein] reductase (NADH) (n-C18:0) (EAR180x), EC 1.3.1.9
   H+ + Nicotinamide adenine dinucleotide - reduced + Trans-octadec-2-enoyl-[acyl-carrier protein] => Nicotinamide adenine dinucleotide + Octadecanoyl-ACP (n-C18:0ACP)  (cytosol)
   Genes: fabI
   MetaNetX MNXR97859

32. Enoyl-[acyl-carrier-protein] reductase (NADPH) (n-C18:0) (EAR180y), EC 1.3.1.10
   H+ + Nicotinamide adenine dinucleotide phosphate - reduced + Trans-octadec-2-enoyl-[acyl-carrier protein] => Nicotinamide adenine dinucleotide phosphate + Octadecanoyl-ACP (n-C18:0ACP)  (cytosol)
   Genes: fabI
   MetaNetX MNXR97860

33. Acyl-[acyl-carrier-protein] synthetase (n-C14:0) (AACPS1), EC 6.2.1.20
   Acyl carrier protein + ATP + Tetradecanoate (n-C14:0) => AMP + Myristoyl-ACP (n-C14:0ACP) + Diphosphate  (cytosol)
   Genes: aas and acpP
   MetaNetX MNXR95138

34. Fatty-acyl-ACP hydrolase (FA140ACPHi), EC 3.1.2.14
   H2O + Myristoyl-ACP (n-C14:0ACP) => Acyl carrier protein + H+ + Tetradecanoate (n-C14:0)  (cytosol)
   Genes: acpH
   MetaNetX MNXR99089

35. Acyl-[acyl-carrier-protein] synthetase  (n-C14:1) (AACPS2), EC 6.2.1.20
   Acyl carrier protein + ATP + Tetradecenoate (n-C14:1) => AMP + Diphosphate + Cis-tetradec-7-enoyl-[acyl-carrier protein] (n-C14:1)  (cytosol)
   Genes: aas and acpP
   MetaNetX MNXR95141

36. 3-oxoacyl-[acyl-carrier-protein] synthase (n-C16:1) (3OAS161), EC 2.3.1.41
   H+ + Malonyl-[acyl-carrier protein] + Cis-tetradec-7-enoyl-[acyl-carrier protein] (n-C14:1) => 3-oxo-cis-palm-9-eoyl-[acyl-carrier protein] + Acyl carrier protein + CO2  (cytosol)
   Genes: fabB
   MetaNetX MNXR94960

37. 3-oxoacyl-[acyl-carrier-protein] reductase (n-C16:1) (3OAR161), EC 1.1.1.100
   3-oxo-cis-palm-9-eoyl-[acyl-carrier protein] + H+ + Nicotinamide adenine dinucleotide phosphate - reduced => (R)-3-hydroxy-cis-palm-9-eoyl-[acyl-carrier protein] + Nicotinamide adenine dinucleotide phosphate  (cytosol)
   Genes: fabG
   MetaNetX MNXR94947

38. 3-hydroxyacyl-[acyl-carrier-protein] dehydratase (n-C16:1) (3HAD161), EC 4.2.1.61
   (R)-3-hydroxy-cis-palm-9-eoyl-[acyl-carrier protein] => H2O + Trans-3-cis-9-palmitoleoyl-[acyl-carrier protein]  (cytosol)
   Genes: fabZ or fabA
   MetaNetX MNXR94882

39. Enoyl-[acyl-carrier-protein] reductase (NADH) (n-C16:1) (EAR161x), EC 1.3.1.9
   H+ + Nicotinamide adenine dinucleotide - reduced + Trans-3-cis-9-palmitoleoyl-[acyl-carrier protein] => Cis-hexadec-9-enoyl-[acyl-carrier protein] (n-C16:1) + Nicotinamide adenine dinucleotide  (cytosol)
   Genes: fabI
   MetaNetX MNXR97857

40. 3-oxoacyl-[acyl-carrier-protein] synthase (n-C18:1) (3OAS181), EC 2.3.1.179
   H+ + Cis-hexadec-9-enoyl-[acyl-carrier protein] (n-C16:1) + Malonyl-[acyl-carrier protein] => 3-oxo-cis-vacc-11-enoyl-[acyl-carrier protein] + Acyl carrier protein + CO2  (cytosol)
   Genes: fabF
   MetaNetX MNXR94962

41. 3-oxoacyl-[acyl-carrier-protein] reductase (n-C18:1) (3OAR181), EC 1.1.1.100
   3-oxo-cis-vacc-11-enoyl-[acyl-carrier protein] + H+ + Nicotinamide adenine dinucleotide phosphate - reduced => (R)-3-hydroxy-cis-vacc-11-enoyl-[acyl-carrier protein] + Nicotinamide adenine dinucleotide phosphate  (cytosol)
   Genes: fabG
   MetaNetX MNXR94949

42. 3-hydroxyacyl-[acyl-carrier-protein] dehydratase (n-C18:1) (3HAD181), EC 4.2.1.61
   (R)-3-hydroxy-cis-vacc-11-enoyl-[acyl-carrier protein] => H2O + Trans-3-cis-11-vacceoyl-[acyl-carrier protein]  (cytosol)
   Genes: fabA or fabZ
   MetaNetX MNXR94884

43. Enoyl-[acyl-carrier-protein] reductase (NADH) (n-C18:1) (EAR181x), EC 1.3.1.9
   H+ + Nicotinamide adenine dinucleotide - reduced + Trans-3-cis-11-vacceoyl-[acyl-carrier protein] => Nicotinamide adenine dinucleotide + Cis-octadec-11-enoyl-[acyl-carrier protein] (n-C18:1)  (cytosol)
   Genes: fabI
   MetaNetX MNXR97861

44. Enoyl-[acyl-carrier-protein] reductase (NADPH) (n-C18:1) (EAR181y), EC 1.3.1.10
   H+ + Nicotinamide adenine dinucleotide phosphate - reduced + Trans-3-cis-11-vacceoyl-[acyl-carrier protein] => Nicotinamide adenine dinucleotide phosphate + Cis-octadec-11-enoyl-[acyl-carrier protein] (n-C18:1)  (cytosol)
   Genes: fabI
   MetaNetX MNXR97862

45. Acyl-[acyl-carrier-protein] synthetase  (n-C16:0) (AACPS3), EC 6.2.1.20
   Acyl carrier protein + ATP + Hexadecanoate (n-C16:0) => AMP + Palmitoyl-ACP (n-C16:0ACP) + Diphosphate  (cytosol)
   Genes: aas and acpP
   MetaNetX MNXR95142

46. Fatty-acyl-ACP hydrolase (FA160ACPHi), EC 3.1.2.14
   H2O + Palmitoyl-ACP (n-C16:0ACP) => Acyl carrier protein + H+ + Hexadecanoate (n-C16:0)  (cytosol)
   Genes: acpH
   MetaNetX MNXR99097

47. Acyl-[acyl-carrier-protein] synthetase  (n-C16:1) (AACPS4)
   Acyl carrier protein + ATP + Hexadecenoate (n-C16:1) => AMP + Cis-hexadec-9-enoyl-[acyl-carrier protein] (n-C16:1) + Diphosphate  (cytosol)
   Genes: aas and acpP
   MetaNetX MNXR95143

48. Fatty-acyl-ACP hydrolase (FA161ACPHi), EC 3.1.2.14
   H2O + Cis-hexadec-9-enoyl-[acyl-carrier protein] (n-C16:1) => Acyl carrier protein + H+ + Hexadecenoate (n-C16:1)  (cytosol)
   Genes: acpH
   MetaNetX MNXR99103

49. Acyl-[acyl-carrier-protein] synthetase  (n-C18:1) (AACPS5)
   Acyl carrier protein + ATP + Octadecenoate (n-C18:1) => AMP + Cis-octadec-11-enoyl-[acyl-carrier protein] (n-C18:1) + Diphosphate  (cytosol)
   Genes: aas and acpP
   MetaNetX MNXR95144

50. Acyl-[acyl-carrier-protein] synthetase  (n-C18:0) (AACPS6), EC 6.2.1.20
   Acyl carrier protein + ATP + Octadecanoate (n-C18:0) => AMP + Octadecanoyl-ACP (n-C18:0ACP) + Diphosphate  (cytosol)
   Genes: aas and acpP
   MetaNetX MNXR95145

51. Acyl-[acyl-carrier-protein] synthetase  (n-C12:0) (AACPS7), EC 6.2.1.
   Acyl carrier protein + ATP + Dodecanoate (n-C12:0) => AMP + Dodecanoyl-ACP (n-C12:0ACP) + Diphosphate  (cytosol)
   Genes: aas and acpP
   MetaNetX MNXR95146

52. Fatty-acyl-ACP hydrolase (FA120ACPHi), EC 3.1.2.21
   Dodecanoyl-ACP (n-C12:0ACP) + H2O => Acyl carrier protein + Dodecanoate (n-C12:0) + H+  (cytosol)
   Genes: acpH
   MetaNetX MNXR99087

53. Acyl-[acyl-carrier-protein] synthetase  (n-C10:0) (AACPS8), EC 6.2.1.20
   Acyl carrier protein + ATP + Decanoate (n-C10:0) => AMP + Decanoyl-ACP (n-C10:0ACP) + Diphosphate  (cytosol)
   Genes: aas and acpP
   MetaNetX MNXR95147

54. Fatty-acyl-ACP hydrolase (FA100ACPHi), EC 3.1.2.21
   Decanoyl-ACP (n-C10:0ACP) + H2O => Acyl carrier protein + Decanoate (n-C10:0) + H+  (cytosol)
   Genes: acpH
   MetaNetX MNXR99086

55. Acyl-[acyl-carrier-protein] synthetase  (n-C8:0) (AACPS9), EC 6.2.1.
   Acyl carrier protein + ATP + Octanoate (n-C8:0) => AMP + Octanoyl-ACP (n-C8:0ACP) + Diphosphate  (cytosol)
   Genes: aas and acpP
   MetaNetX MNXR95148

56. Fatty-acyl-ACP hydrolase (FA80ACPHi), EC 3.1.2.21
   H2O + Octanoyl-ACP (n-C8:0ACP) => Acyl carrier protein + H+ + Octanoate (n-C8:0)  (cytosol)
   Genes: acpH
   MetaNetX MNXR99125

57. Enoyl-[acyl-carrier-protein] reductase (NADPH) (n-C16:1) (EAR161y), EC 1.3.1.10
   H+ + Nicotinamide adenine dinucleotide phosphate - reduced + Trans-3-cis-9-palmitoleoyl-[acyl-carrier protein] => Cis-hexadec-9-enoyl-[acyl-carrier protein] (n-C16:1) + Nicotinamide adenine dinucleotide phosphate  (cytosol)
   Genes: fabI
   MetaNetX MNXR97858

58. Fatty-acyl-ACP hydrolase (FA141ACPHi), EC 3.1.2.14
   H2O + Cis-tetradec-7-enoyl-[acyl-carrier protein] (n-C14:1) => Acyl carrier protein + H+ + Tetradecenoate (n-C14:1)  (cytosol)
   Genes: acpH
   MetaNetX MNXR99093

59. Enoyl-[acyl-carrier-protein] reductase (NADPH) (n-C16:0) (EAR160y), EC 1.3.1.10
   H+ + Nicotinamide adenine dinucleotide phosphate - reduced + Trans-Hexadec-2-enoyl-[acyl-carrier protein] => Nicotinamide adenine dinucleotide phosphate + Palmitoyl-ACP (n-C16:0ACP)  (cytosol)
   Genes: fabI
   MetaNetX MNXR97856

60. Enoyl-[acyl-carrier-protein] reductase (NADPH) (n-C14:0) (EAR140y), EC 2.3.1.86
   H+ + Nicotinamide adenine dinucleotide phosphate - reduced + Trans-Tetradec-2-enoyl-[acyl-carrier protein] => Myristoyl-ACP (n-C14:0ACP) + Nicotinamide adenine dinucleotide phosphate  (cytosol)
   Genes: fabI
   MetaNetX MNXR97852

61. Enoyl-[acyl-carrier-protein] reductase (NADPH) (n-C12:0) (EAR120y), EC 2.3.1.86
   H+ + Nicotinamide adenine dinucleotide phosphate - reduced + Trans-Dodec-2-enoyl-[acyl-carrier protein] => Dodecanoyl-ACP (n-C12:0ACP) + Nicotinamide adenine dinucleotide phosphate  (cytosol)
   Genes: fabI
   MetaNetX MNXR97848

62. Enoyl-[acyl-carrier-protein] reductase (NADPH) (n-C10:0) (EAR100y), EC 2.3.1.86
   H+ + Nicotinamide adenine dinucleotide phosphate - reduced + Trans-Dec-2-enoyl-[acyl-carrier protein] => Decanoyl-ACP (n-C10:0ACP) + Nicotinamide adenine dinucleotide phosphate  (cytosol)
   Genes: fabI
   MetaNetX MNXR97846

63. Trans-2-decenoyl-ACP isomerase (T2DECAI)
   Trans-Dec-2-enoyl-[acyl-carrier protein] <=> Cis-dec-3-enoyl-[acyl-carrier protein] (n-C10:1)  (cytosol)
   Genes: fabA
   MetaNetX MNXR104659

64. 3-oxoacyl-[acyl-carrier-protein] synthase (n-C12:1) (3OAS121), EC 2.3.1.41
   Cis-dec-3-enoyl-[acyl-carrier protein] (n-C10:1) + H+ + Malonyl-[acyl-carrier protein] => 3-oxo-cis-dodec-5-enoyl-[acyl-carrier protein] + Acyl carrier protein + CO2  (cytosol)
   Genes: fabB
   MetaNetX MNXR94956

65. 3-oxoacyl-[acyl-carrier-protein] reductase (n-C12:1) (3OAR121), EC 1.1.1.100
   3-oxo-cis-dodec-5-enoyl-[acyl-carrier protein] + H+ + Nicotinamide adenine dinucleotide phosphate - reduced => (R)-3-hydroxy-cis-dodec-5-enoyl-[acyl-carrier protein] + Nicotinamide adenine dinucleotide phosphate  (cytosol)
   Genes: fabG
   MetaNetX MNXR94943

66. 3-hydroxyacyl-[acyl-carrier-protein] dehydratase (n-C12:1) (3HAD121), EC 4.2.1.61
   (R)-3-hydroxy-cis-dodec-5-enoyl-[acyl-carrier protein] => H2O + Trans-3-cis-5-dodecenoyl-[acyl-carrier protein]  (cytosol)
   Genes: fabZ or fabA
   MetaNetX MNXR94878

67. Enoyl-[acyl-carrier-protein] reductase (NADH) (n-C12:1) (EAR121x), EC 1.3.1.9
   H+ + Nicotinamide adenine dinucleotide - reduced + Trans-3-cis-5-dodecenoyl-[acyl-carrier protein] => Cis-dodec-5-enoyl-[acyl-carrier protein] (n-C12:1) + Nicotinamide adenine dinucleotide  (cytosol)
   Genes: fabI
   MetaNetX MNXR97849

68. 3-oxoacyl-[acyl-carrier-protein] synthase (n-C14:1) (3OAS141), EC 2.3.1.41
   Cis-dodec-5-enoyl-[acyl-carrier protein] (n-C12:1) + H+ + Malonyl-[acyl-carrier protein] => 3-oxo-cis-myristol-7-eoyl-[acyl-carrier protein] + Acyl carrier protein + CO2  (cytosol)
   Genes: fabB
   MetaNetX MNXR94958

69. 3-oxoacyl-[acyl-carrier-protein] reductase (n-C14:1) (3OAR141), EC 1.1.1.100
   3-oxo-cis-myristol-7-eoyl-[acyl-carrier protein] + H+ + Nicotinamide adenine dinucleotide phosphate - reduced => (R)-3-hydroxy-cis-myristol-7-eoyl-[acyl-carrier protein] + Nicotinamide adenine dinucleotide phosphate  (cytosol)
   Genes: fabG
   MetaNetX MNXR94945

70. 3-hydroxyacyl-[acyl-carrier-protein] dehydratase (n-C14:1) (3HAD141), EC 4.2.1.61
   (R)-3-hydroxy-cis-myristol-7-eoyl-[acyl-carrier protein] => H2O + Trans-3-cis-7-myristoleoyl-[acyl-carrier protein]  (cytosol)
   Genes: fabA or fabZ
   MetaNetX MNXR94880

71. Enoyl-[acyl-carrier-protein] reductase (NADH) (n-C14:1) (EAR141x), EC 1.3.1.9
   H+ + Nicotinamide adenine dinucleotide - reduced + Trans-3-cis-7-myristoleoyl-[acyl-carrier protein] => Nicotinamide adenine dinucleotide + Cis-tetradec-7-enoyl-[acyl-carrier protein] (n-C14:1)  (cytosol)
   Genes: fabI
   MetaNetX MNXR97853

72. Enoyl-[acyl-carrier-protein] reductase (NADPH) (n-C14:1) (EAR141y), EC 1.3.1.10
   H+ + Nicotinamide adenine dinucleotide phosphate - reduced + Trans-3-cis-7-myristoleoyl-[acyl-carrier protein] => Nicotinamide adenine dinucleotide phosphate + Cis-tetradec-7-enoyl-[acyl-carrier protein] (n-C14:1)  (cytosol)
   Genes: fabI
   MetaNetX MNXR97854

73. Enoyl-[acyl-carrier-protein] reductase (NADPH) (n-C12:1) (EAR121y), EC 1.3.1.10
   H+ + Nicotinamide adenine dinucleotide phosphate - reduced + Trans-3-cis-5-dodecenoyl-[acyl-carrier protein] => Cis-dodec-5-enoyl-[acyl-carrier protein] (n-C12:1) + Nicotinamide adenine dinucleotide phosphate  (cytosol)
   Genes: fabI
   MetaNetX MNXR97850

74. Enoyl-[acyl-carrier-protein] reductase (NADPH) (n-C8:0) (EAR80y), EC 2.3.1.86
   H+ + Nicotinamide adenine dinucleotide phosphate - reduced + Trans-Oct-2-enoyl-[acyl-carrier protein] => Nicotinamide adenine dinucleotide phosphate + Octanoyl-ACP (n-C8:0ACP)  (cytosol)
   Genes: fabI
   MetaNetX MNXR97868

75. Enoyl-[acyl-carrier-protein] reductase (NADPH) (n-C6:0) (EAR60y), EC 2.3.1.86
   H+ + Nicotinamide adenine dinucleotide phosphate - reduced + Trans-Hex-2-enoyl-[acyl-carrier protein] => Hexanoyl-ACP (n-C6:0ACP) + Nicotinamide adenine dinucleotide phosphate  (cytosol)
   Genes: fabI
   MetaNetX MNXR97866

76. Enoyl-[acyl-carrier-protein] reductase (NADPH) (n-C4:0) (EAR40y), EC 2.3.1.86
   But-2-enoyl-[acyl-carrier protein] + H+ + Nicotinamide adenine dinucleotide phosphate - reduced => Butyryl-ACP (n-C4:0ACP) + Nicotinamide adenine dinucleotide phosphate  (cytosol)
   Genes: fabI
   MetaNetX MNXR97864

77. D-alanine-D-alanine ligase (reversible) (ALAALAr), EC 6.3.2.4
   2 D-Alanine + ATP <=> ADP + D-Alanyl-D-alanine + H+ + Phosphate  (cytosol)
   Genes: ddlA or ddlB
   Rhea 11226, 11224; KEGG R01150; MetaNetX MNXR95678

78. UDP-N-acetylmuramoyl-L-alanyl-D-glutamyl-meso-2,6-diaminopimeloyl-D-alanyl-D-alanine synthetase (UGMDDS), EC 6.3.2.10
   D-Alanyl-D-alanine + ATP + UDP-N-acetylmuramoyl-L-alanyl-D-gamma-glutamyl-meso-2,6-diaminopimelate => ADP + H+ + Phosphate + UDP-N-acetylmuramoyl-L-alanyl-D-glutamyl-meso-2,6-diaminopimeloyl-D-alanyl-D-alanine  (cytosol)
   Genes: murF
   MetaNetX MNXR105094

79. Phospho-N-acetylmuramoyl-pentapeptide-transferase (meso-2,6-diaminopimelate) (PAPPT3), EC 2.7.8.13
   Undecaprenyl phosphate + UDP-N-acetylmuramoyl-L-alanyl-D-glutamyl-meso-2,6-diaminopimeloyl-D-alanyl-D-alanine => Undecaprenyl-diphospho-N-acetylmuramoyl-L-alanyl-D-glutamyl-meso-2,6-diaminopimeloyl-D-alanyl-D-alanine + UMP  (cytosol)
   Genes: mraY
   MetaNetX MNXR102373

80. UDP-N-acetylglucosamine-N-acetylmuramyl-(pentapeptide)pyrophosphoryl-undecaprenol N-acetylglucosamine transferase (UAGPT3), EC 2.4.1.227
   UDP-N-acetyl-D-glucosamine + Undecaprenyl-diphospho-N-acetylmuramoyl-L-alanyl-D-glutamyl-meso-2,6-diaminopimeloyl-D-alanyl-D-alanine => H+ + Undecaprenyl-diphospho-N-acetylmuramoyl-(N-acetylglucosamine)-L-ala-D-glu-meso-2,6-diaminopimeloyl-D-ala-D-ala + UDP  (cytosol)
   Genes: murG
   Rhea 31228, 31227; KEGG R05032, R06174; MetaNetX MNXR139325

81. Fatty-acid-CoA ligase (decanoate transport via vectoral Co-A coupling) (FACOAL100t2pp)
   ATP [cytosol] + Coenzyme A [cytosol] + Decanoate (n-C10:0) [periplasm] + H+ [periplasm] => AMP [cytosol] + Decanoyl-CoA (n-C10:0CoA) [cytosol] + H+ [cytosol] + Diphosphate [cytosol]
   Genes: fadD or ydiD
   MetaNetX MNXR99142

82. Fatty-acid-CoA thioesterase (decanoate) (FACOAE100), EC 3.1.2.2
   Decanoyl-CoA (n-C10:0CoA) + H2O => Coenzyme A + Decanoate (n-C10:0) + H+  (cytosol)
   Genes: tesB
   MetaNetX MNXR99127

83. Fatty-acid-CoA ligase (dodecanoate transport via vectoral Co-A coupling) (FACOAL120t2pp)
   ATP [cytosol] + Coenzyme A [cytosol] + Dodecanoate (n-C12:0) [periplasm] + H+ [periplasm] => AMP [cytosol] + Dodecanoyl-CoA (n-C12:0CoA) [cytosol] + H+ [cytosol] + Diphosphate [cytosol]
   Genes: ydiD or fadD
   MetaNetX MNXR99144

84. Fatty-acid-CoA thioesterase (dodecanoate) (FACOAE120), EC 3.1.2.2
   Dodecanoyl-CoA (n-C12:0CoA) + H2O => Coenzyme A + Dodecanoate (n-C12:0) + H+  (cytosol)
   Genes: tesB
   MetaNetX MNXR99128

85. Fatty-acid-CoA ligase (tetradecanoate transport via vectoral Co-A coupling) (FACOAL140t2pp)
   ATP [cytosol] + Coenzyme A [cytosol] + H+ [periplasm] + Tetradecanoate (n-C14:0) [periplasm] => AMP [cytosol] + H+ [cytosol] + Diphosphate [cytosol] + Tetradecanoyl-CoA (n-C14:0CoA) [cytosol]
   Genes: ydiD or fadD
   MetaNetX MNXR99147

86. Fatty-acid-CoA thioesterase (tetradecanoate) (FACOAE140), EC 3.1.2.2
   H2O + Tetradecanoyl-CoA (n-C14:0CoA) => Coenzyme A + H+ + Tetradecanoate (n-C14:0)  (cytosol)
   Genes: tesB
   MetaNetX MNXR99129

87. Fatty-acid-CoA ligase (tetradecenoate transport via vectoral Co-A coupling) (FACOAL141t2pp)
   ATP [cytosol] + Coenzyme A [cytosol] + H+ [periplasm] + Tetradecenoate (n-C14:1) [periplasm] => AMP [cytosol] + H+ [cytosol] + Diphosphate [cytosol] + Tetradecenoyl-CoA (n-C14:1CoA) [cytosol]
   Genes: ydiD or fadD
   MetaNetX MNXR99149

88. Fatty-acid-CoA thioesterase (tetradecenoate) (FACOAE141)
   H2O + Tetradecenoyl-CoA (n-C14:1CoA) => Coenzyme A + H+ + Tetradecenoate (n-C14:1)  (cytosol)
   Genes: tesB
   MetaNetX MNXR99130

89. Fatty-acid-CoA ligase (hexadecanoate transport via vectoral Co-A coupling) (FACOAL160t2pp)
   ATP [cytosol] + Coenzyme A [cytosol] + H+ [periplasm] + Hexadecanoate (n-C16:0) [periplasm] => AMP [cytosol] + H+ [cytosol] + Palmitoyl-CoA (n-C16:0CoA) [cytosol] + Diphosphate [cytosol]
   Genes: ydiD or fadD
   Rhea 51716, 51719; MetaNetX MNXR99155

90. Fatty-acid-CoA thioesterase (hexadecanoate) (FACOAE160), EC 3.1.2.22, 3.1.2.2
   H2O + Palmitoyl-CoA (n-C16:0CoA) => Coenzyme A + H+ + Hexadecanoate (n-C16:0)  (cytosol)
   Genes: tesB
   Rhea 16648, 16645; KEGG R01274; MetaNetX MNXR99131

91. Fatty-acid-CoA ligase (hexadecenoate transport via vectoral Co-A coupling) (FACOAL161t2pp)
   ATP [cytosol] + Coenzyme A [cytosol] + H+ [periplasm] + Hexadecenoate (n-C16:1) [periplasm] => AMP [cytosol] + H+ [cytosol] + Hexadecenoyl-CoA (n-C16:1CoA) [cytosol] + Diphosphate [cytosol]
   Genes: fadD or ydiD
   MetaNetX MNXR99158

92. Fatty-acid-CoA thioesterase (hexadecenoate) (FACOAE161)
   H2O + Hexadecenoyl-CoA (n-C16:1CoA) => Coenzyme A + H+ + Hexadecenoate (n-C16:1)  (cytosol)
   Genes: tesB
   MetaNetX MNXR99132

93. Fatty-acid-CoA ligase (octadecanoate transport via vectoral Co-A coupling) (FACOAL180t2pp)
   ATP [cytosol] + Coenzyme A [cytosol] + H+ [periplasm] + Octadecanoate (n-C18:0) [periplasm] => AMP [cytosol] + H+ [cytosol] + Diphosphate [cytosol] + Stearoyl-CoA (n-C18:0CoA) [cytosol]
   Genes: ydiD or fadD
   Rhea 51723, 51720; MetaNetX MNXR99167

94. Fatty-acid-CoA thioesterase (octadecanoate) (FACOAE180), EC 3.1.2.2
   H2O + Stearoyl-CoA (n-C18:0CoA) => Coenzyme A + H+ + Octadecanoate (n-C18:0)  (cytosol)
   Genes: tesB
   Rhea 30142, 30140; KEGG R08174; MetaNetX MNXR99133

95. Fatty-acid-CoA ligase (octadecenoate transport via vectoral Co-A coupling) (FACOAL181t2pp)
   ATP [cytosol] + Coenzyme A [cytosol] + H+ [periplasm] + Octadecenoate (n-C18:1) [periplasm] => AMP [cytosol] + H+ [cytosol] + Octadecenoyl-CoA (n-C18:1CoA) [cytosol] + Diphosphate [cytosol]
   Genes: fadD or ydiD
   MetaNetX MNXR99173

96. Fatty-acid-CoA thioesterase (octadecenoate) (FACOAE181)
   H2O + Octadecenoyl-CoA (n-C18:1CoA) => Coenzyme A + H+ + Octadecenoate (n-C18:1)  (cytosol)
   Genes: tesB
   MetaNetX MNXR99134

97. Fatty-acid-CoA ligase (hexanoate transport via vectoral Co-A coupling) (FACOAL60t2pp)
   ATP [cytosol] + Coenzyme A [cytosol] + H+ [periplasm] + Hexanoate (n-C6:0) [periplasm] => AMP [cytosol] + H+ [cytosol] + Hexanoyl-CoA (n-C6:0CoA) [cytosol] + Diphosphate [cytosol]
   Genes: fadD or ydiD
   MetaNetX MNXR99204

98. Fatty-acid-CoA thioesterase (hexanoate) (FACOAE60)
   H2O + Hexanoyl-CoA (n-C6:0CoA) => Coenzyme A + H+ + Hexanoate (n-C6:0)  (cytosol)
   Genes: tesB
   MetaNetX MNXR99139

99. Fatty-acid-CoA ligase (octanoate transport via vectoral Co-A coupling) (FACOAL80t2pp)
   ATP [cytosol] + Coenzyme A [cytosol] + H+ [periplasm] + Octanoate (n-C8:0) [periplasm] => AMP [cytosol] + H+ [cytosol] + Octanoyl-CoA (n-C8:0CoA) [cytosol] + Diphosphate [cytosol]
   Genes: fadD or ydiD
   Rhea 51824, 51825; MetaNetX MNXR99206

100. Fatty-acid-CoA thioesterase (octanoate) (FACOAE80)
   H2O + Octanoyl-CoA (n-C8:0CoA) => Coenzyme A + H+ + Octanoate (n-C8:0)  (cytosol)
   Genes: tesB
   Rhea 30143, 30144; MetaNetX MNXR99140

101. Glucosamine-1-phosphate N-acetyltransferase (G1PACT), EC 2.3.1.4, 2.3.1.157
   Acetyl-CoA + D-Glucosamine 1-phosphate => N-Acetyl-D-glucosamine 1-phosphate + Coenzyme A + H+  (cytosol)
   Genes: glmU
   MetaNetX MNXR99841

102. UDP-N-acetylglucosamine diphosphorylase (UAGDP), EC 2.7.7.23
   N-Acetyl-D-glucosamine 1-phosphate + H+ + UTP => Diphosphate + UDP-N-acetyl-D-glucosamine  (cytosol)
   Genes: glmU
   MetaNetX MNXR105033

103. UDP-N-acetylglucosamine:undecaprenylphosphate N-acetylglucosamine -1-phosphate transferase (ACGAMT)
   UDP-N-acetyl-D-glucosamine + Undecaprenyl phosphate => UMP + Undecaprenyl diphospho N-acetyl-glucosamine  (cytosol)
   Genes: rfe
   MetaNetX MNXR95251

104. UDP-N-acetyl-D-mannosaminuronic acid transferase (ACMAMUT), EC 2.4.1.180
   UDP-N-acetyl-D-mannosaminouronate + Undecaprenyl diphospho N-acetyl-glucosamine => H+ + UDP + Undecaprenyl-diphospho-N-acetylglucosamine-N-acetylmannosaminuronate  (cytosol)
   Genes: rffM
   Rhea 28367, 28369; KEGG R04477; MetaNetX MNXR95274

105. DTDP-N-4-acetamido-4,6-dideoxy-D-galactose transferase (AADDGT), EC 2.4.1.325
   DTDP-4-acetamido-4,6-dideoxy-D-galactose + Undecaprenyl-diphospho-N-acetylglucosamine-N-acetylmannosaminuronate => DTDP + H+ + Undecaprenyl-diphospho N-acetylglucosamine-N-acetylmannosaminuronate-N-acetamido-4,6-dideoxy-D-galactose  (cytosol)
   Genes: rffT
   MetaNetX MNXR95151

106. UDP-N-acetylglucosamine 2-epimerase (UAG2E), EC 5.1.3.14
   UDP-N-acetyl-D-glucosamine <=> UDP-N-acetyl-D-mannosamine  (cytosol)
   Genes: rffE
   Rhea 17214, 17215; KEGG R00420; MetaNetX MNXR141025

107. UDP-N-acetyl-D-mannosamine oxidoreductase (UACMAMO), EC 1.1.1.336
   H2O + 2 Nicotinamide adenine dinucleotide + UDP-N-acetyl-D-mannosamine => 3 H+ + 2 Nicotinamide adenine dinucleotide - reduced + UDP-N-acetyl-D-mannosaminouronate  (cytosol)
   Genes: rffD
   Rhea 25782, 25780; KEGG R03317; MetaNetX MNXR141283

108. UDP-N-acetylglucosamine 1-carboxyvinyltransferase (UAGCVT), EC 2.5.1.7
   Phosphoenolpyruvate + UDP-N-acetyl-D-glucosamine => Phosphate + UDP-N-acetyl-3-O-(1-carboxyvinyl)-D-glucosamine  (cytosol)
   Genes: murA
   Rhea 18681, 18682; KEGG R00660; MetaNetX MNXR105032

109. UDP-N-acetylenolpyruvoylglucosamine reductase (UAPGR), EC 1.3.1.98
   H+ + Nicotinamide adenine dinucleotide phosphate - reduced + UDP-N-acetyl-3-O-(1-carboxyvinyl)-D-glucosamine => Nicotinamide adenine dinucleotide phosphate + UDP-N-acetylmuramate  (cytosol)
   Genes: murB
   Rhea 12251, 12250; KEGG R03192; MetaNetX MNXR141027

110. UDP-N-acetylmuramoyl-L-alanine synthetase (UAMAS), EC 6.3.2.8
   L-Alanine + ATP + UDP-N-acetylmuramate => ADP + H+ + Phosphate + UDP-N-acetylmuramoyl-L-alanine  (cytosol)
   Genes: murC
   Rhea 23372, 23374; KEGG R03193; MetaNetX MNXR141024

111. UDP-N-acetylmuramoyl-L-alanyl-D-glutamate synthetase (UAMAGS), EC 6.3.2.9
   ATP + D-Glutamate + UDP-N-acetylmuramoyl-L-alanine => ADP + H+ + Phosphate + UDP-N-acetylmuramoyl-L-alanyl-D-glutamate  (cytosol)
   Genes: murD
   Rhea 16430, 16429; KEGG R02783; MetaNetX MNXR105038

112. UDP-N-acetylmuramoyl-L-alanyl-D-glutamyl-meso-2,6-diaminopimelate synthetase (UAAGDS), EC 6.3.2.13
   Meso-2,6-Diaminoheptanedioate + ATP + UDP-N-acetylmuramoyl-L-alanyl-D-glutamate => ADP + H+ + Phosphate + UDP-N-acetylmuramoyl-L-alanyl-D-gamma-glutamyl-meso-2,6-diaminopimelate  (cytosol)
   Genes: murE
   MetaNetX MNXR105013

113. Glucose-1-phosphate thymidylyltransferase (G1PTT), EC 2.7.7.24
   DTTP + D-Glucose 1-phosphate + H+ => DTDPglucose + Diphosphate  (cytosol)
   Genes: rmlA or rffH
   Rhea 15226, 15227; KEGG R02328; MetaNetX MNXR99846

114. DTDPglucose 4,6-dehydratase (TDPGDH), EC 4.2.1.46
   DTDPglucose => DTDP-4-dehydro-6-deoxy-D-glucose + H2O  (cytosol)
   Genes: rffG or rmlB
   Rhea 17221, 17222; KEGG R06513; MetaNetX MNXR104761

115. DTDP-4-amino-4,6-dideoxy-D-glucose transaminase (TDPAGTA), EC 2.6.1.59
   DTDP-4-dehydro-6-deoxy-D-glucose + L-Glutamate => 2-Oxoglutarate + DTDP-4-amino-4,6-dideoxy-D-galactose  (cytosol)
   Genes: rffA
   Rhea 28633, 28632; KEGG R04438; MetaNetX MNXR104758

116. DTDP-4-amino-4,6-dideoxy-D-glucose acetyltransferase (TDPADGAT), EC 2.3.1.210
   Acetyl-CoA + DTDP-4-amino-4,6-dideoxy-D-galactose => Coenzyme A + DTDP-4-acetamido-4,6-dideoxy-D-galactose + H+  (cytosol)
   Genes: rffC
   Rhea 34445, 34443; KEGG R10142; MetaNetX MNXR104757

117. UTP-glucose-1-phosphate uridylyltransferase (irreversible) (GALUi), EC 2.7.7.9, 2.7.7.64
   D-Glucose 1-phosphate + H+ + UTP => Diphosphate + UDPglucose  (cytosol)
   Genes: galU
   Rhea 19889, 19892; KEGG R00289; MetaNetX MNXR143121

118. UDPglucose 6-dehydrogenase (UDPGD), EC 1.1.1.22
   H2O + 2 Nicotinamide adenine dinucleotide + UDPglucose => 3 H+ + 2 Nicotinamide adenine dinucleotide - reduced + UDP-D-glucuronate  (cytosol)
   Genes: ugd
   Rhea 23598, 23599; KEGG R00286; MetaNetX MNXR141783

119. Glutamine-fructose-6-phosphate transaminase (GF6PTA), EC 2.6.1.16
   D-Fructose 6-phosphate + L-Glutamine => D-Glucosamine 6-phosphate + L-Glutamate  (cytosol)
   Genes: glmS
   MetaNetX MNXR100107

120. Phosphoglucosamine mutase (PGAMT), EC 5.4.2.10
   D-Glucosamine 1-phosphate <=> D-Glucosamine 6-phosphate  (cytosol)
   Genes: glmM
   Rhea 23427, 23425; KEGG R02060; MetaNetX MNXR102526

121. Glutamate racemase (GLUR), EC 5.1.1.3
   D-Glutamate <=> L-Glutamate  (cytosol)
   Genes: murI
   Rhea 12813, 12814; KEGG R00260; MetaNetX MNXR100288

122. Myo-inositol 1-phosphatase (MI1PP), EC 3.1.3.25
   H2O + 1D-myo-Inositol 1-phosphate => Myo-Inositol + Phosphate  (cytosol)
   Genes: suhB
   Rhea 27670, 27671; KEGG R01185; MetaNetX MNXR101570

123. DTDP-4-dehydrorhamnose reductase (TDPDRR), EC 1.1.1.133
   DTDP-4-dehydro-6-deoxy-L-mannose + H+ + Nicotinamide adenine dinucleotide phosphate - reduced => DTDP-L-rhamnose + Nicotinamide adenine dinucleotide phosphate  (cytosol)
   Genes: rmlD
   Rhea 21796, 21797; KEGG R02777; MetaNetX MNXR104760

124. Undecaprenyl-diphosphatase (UDCPDP)
   H2O + Undecaprenyl diphosphate => H+ + Phosphate + Undecaprenyl phosphate  (cytosol)
   Genes: ybjG or pgpB or bacA
   Rhea 17069, 17070; MetaNetX MNXR105042

125. Undecaprenyl phosphate 4-amino-4-deoxy L-arabinose synthase (UPLA4NT)
   Undecaprenyl phosphate + Uridine 5''-diphospho-{beta}-4-deoxy-4-amino-L-arabinose => Undecaprenyl phosphate-4-amino-4-deoxy-L-arabinose + UDP  (cytosol)
   Genes: yfbF
   MetaNetX MNXR105134

126. Undecaprenyl-diphosphatase (periplasm) (UDCPDPpp)
   H2O + Undecaprenyl diphosphate => H+ + Phosphate + Undecaprenyl phosphate  (periplasm)
   Genes: pgpB or bacA or ybjG
   Rhea 17069, 17070; MetaNetX MNXR105042

127. GDP-4-dehydro-6-deoxy-D-mannose epimerase (GDMANE), EC 5
   GDP-4-dehydro-6-deoxy-D-mannose => GDP-4-oxo-L-fucose  (cytosol)
   Genes: fcl
   MetaNetX MNXR100087

128. GDP-4-oxo-L-fucose reductase (GOFUCR), EC 1.1.1.271
   GDP-4-oxo-L-fucose + H+ + Nicotinamide adenine dinucleotide phosphate - reduced => GDP-L-fucose + Nicotinamide adenine dinucleotide phosphate  (cytosol)
   Genes: fcl
   MetaNetX MNXR100393

129. GDP-mannose mannosyl hydrolase (GDPMNH)
   GDP-D-mannose + H2O => GDP + H+ + D-Mannose  (cytosol)
   Genes: nudD
   Rhea 28102, 28104; MetaNetX MNXR100091

130. GDP-mannose phyrophosphatase (GDPMNP), EC 3.6.1.-, 3.6.1.21
   GDP-D-mannose + H2O => GMP + 2 H+ + D-Mannose 1-phosphate  (cytosol)
   Genes: yffH
   Rhea 27981, 27980; KEGG R00881; MetaNetX MNXR100092

131. Mannose-1-phosphate guanylyltransferase (GDP) (MAN1PT2), EC 2.7.7.22
   GDP + H+ + D-Mannose 1-phosphate => GDP-D-mannose + Phosphate  (cytosol)
   Genes: cpsB
   Rhea 12906, 12908; KEGG R00883; MetaNetX MNXR101376

132. GDP-D-mannose dehydratase (GMAND), EC 4.2.1.47
   GDP-D-mannose => GDP-4-dehydro-6-deoxy-D-mannose + H2O  (cytosol)
   Genes: gmd
   Rhea 23823, 23822; KEGG R00888; MetaNetX MNXR100377

Genes: aas, acpP, fabZ, fabA, rffT, fabG, fabB, fabF, rfe, rffM, ddlA, ddlB, fabI, acpH, tesB, fadD, ydiD, glmU, rmlA, rffH, fcl, nudD, galU, yffH, glmS, murI, gmd, cpsB, suhB, mraY, glmM, rffC, rffA, rmlD, rffG, rmlB, yfbF, murE, rffD, rffE, murA, murG, murD, murC, murB, ybjG, pgpB, bacA, ugd, murF